Relations of Homo sapiens BSND in Comparative Toxicogenomics Database, through Pathway Commons

BSND is affected by 17beta-estradiol [PMID 20823114]; benzo[a]pyrene [PMID 27901495]; bucladesine [PMID 20823114]; malathion [PMID 37047231]; medroxyprogesterone acetate [PMID 20823114]; methylisothiazolinone [PMID 31629900]; paracetamol [PMID 26690555].